# OapR regulon

Organism: Ralstonia pickettii 12J
Source: RegPrecise 3
Regulator type: Transcription factor
Size: 2 genes in 1 operons
Method: comparative genomics reconstruction; positions are relative to the first gene's start codon

Regulated operons:
Operon oapT-oapD
  Site: GCCTATACAGTT-(15)-ATCTGTGCATGT-(15)-CTCTGTACAGTT at -125 (score 14.3)
  oapT (Rpic_4273): Omega-amino acid--pyruvate aminotransferase (EC 2.6.1.18), PLP dependent
  oapD (Rpic_4274): Predicted NAD-dependent succinate-semialdehyde dehydrogenase (EC 1.2.1.16)

Biological process: Gamma-aminobutyrate utilization
Regulator family: GntR/MocR
Regulator locus tag: Rpic_4272
Regulog: OapR - Ralstonia
